MNXR144415: ribose-phosphate diphosphokinase

Reaction: GMP + 5-phospho-alpha-D-ribose 1-diphosphate + H(+) = GTP + aldehydo-D-ribose 5-phosphate
Mass and charge balanced.
EC numbers: 2.7.6.1 (ribose-phosphate diphosphokinase)

The same reaction in each source database:
- SABIO-RK 13915: GTP + D-Ribose 5-phosphate = 5-Phospho-alpha-D-ribose 1-diphosphate + GMP
